A drug

Properties
- Formula: C10H14N5O7P
- Exact mass: 347.0631
- Mol weight: 347.22

Efficacy
- Supplement (nutrient)

Targets
- ADORA

Pathways of the targets
- Neuroactive ligand-receptor interaction (hsa04080)

Name of this drug: Adenosine phosphate (USAN/INN)
KEGG drug D02769
Also called: Adenyl (TN)

Classification
- Anatomical Therapeutic Chemical (ATC) classification > C CARDIOVASCULAR SYSTEM > C01 CARDIAC THERAPY > C01E OTHER CARDIAC PREPARATIONS > C01EB Other cardiac preparations > C01EB10 Adenosine
- Target-based classification of drugs > G Protein-coupled receptors > Rhodopsin family > Adenosine > ADORA

Comment
- Same as: C00020
- ATC code: C01EB10
- Chemical structure group: DG00243
- Product (DG00243): D00045<JP/US> D02300<JP>

Cross-references
- CAS: 61-19-8
- PubChem: 17396927
- PDB-CCD: A[PDBj] AMP[PDBj] AP7[PDBj]
- LigandBox: D02769
- NIKKAJI: J4.814C
